EC 1.4.3.4: monoamine oxidase (BRENDA) (part 17 of 32)

IC50 (continued):
- 0.000015 mM for 2-[7-(benzyloxy)-2-oxo-2H-chromen-4-yl]-N-methylacetamide (pH 7.4, temperature not specified in the publication, MAO-B); Rattus norvegicus [Pisani 2009]
- 0.000015 mM for 4-(aminomethyl)-7-[(3-chlorobenzyl)oxy]-2H-chromen-2-one (pH 7.4, temperature not specified in the publication, MAO-B); Rattus norvegicus [Pisani 2009]
- 0.000016 mM for (3E)-3-[2-(methylamino)-2-oxoethylidene]-2,3-dihydro-1-benzofuran-6-yl 4-methoxybenzenesulfonate (isoform MAO-A, pH and temperature not specified in the publication); Rattus norvegicus [Pisani 2013]
- 0.000016 mM for (7-[(3-chlorobenzyl)oxy]-2-oxo-2H-chromen-4-yl)acetonitrile (pH 7.4, temperature not specified in the publication, MAO-B); Rattus norvegicus [Pisani 2009]
- 0.000016 mM for 2-(2-cycloheptylidenehydrazinyl)-4-(2,4-difluorophenyl)-1,3-thiazole (MAO B, pH not specified in the publication, temperature not specified in the publication); Homo sapiens [Chimenti 2010a]
- 0.000017 mM for R-(-)-deprenyl (MAO-B, pH not specified in the publication, temperature not specified in the publication); Homo sapiens [Alcaro 2010]
- 0.000018 mM for 7-[(3-fluorobenzyl)oxy]-4-[(methylamino)methyl]-2H-chromen-2-one (pH 7.4, temperature not specified in the publication, MAO-B); Rattus norvegicus [Pisani 2009]
- 0.000019 mM for (3E)-3-[2-(methylamino)-2-oxoethylidene]-2,3-dihydro-1-benzofuran-6-yl 3-cyanobenzenesulfonate (isoform MAO-A, pH and temperature not specified in the publication); Rattus norvegicus [Pisani 2013]
- 0.000019 mM for (3E)-3-[2-(methylamino)-2-oxoethylidene]-2,3-dihydro-1-benzofuran-6-yl 4-(methylsulfonyl)benzenesulfonate (isoform MAO-A, pH and temperature not specified in the publication); Rattus norvegicus [Pisani 2013]
- 0.000019 mM for Deprenyl (pH 7.4, temperature not specified in the publication); Homo sapiens [Qazi 2021]
- 0.0000196 mM for Deprenyl (pH and temperature not specified in the publication); Homo sapiens [Ahmad 2018]
- 0.00002 mM for 4-[1-acetyl-5-(2-methylphenyl)-4,5-dihydro-1H-pyrazol-3-yl]benzene-1,3-diol (IC50: 0.00002 mM, MAO-B); Bos taurus [Chimenti 2006b]
- 0.00002 mM for 7-(1,3-benzodioxol-5-ylmethoxy)-4-[(methylamino)methyl]-2H-chromen-2-one (pH 7.4, temperature not specified in the publication, MAO-B); Rattus norvegicus [Pisani 2009]
- 0.0000207 mM for (E)-5-(3-chlorostyryl)isatin; Homo sapiens [Van der Walt 2009]
- 0.000021 mM for 4-(aminomethyl)-7-(benzyloxy)-2H-chromen-2-one (pH 7.4, temperature not specified in the publication, MAO-B); Rattus norvegicus [Pisani 2009]
- 0.0000225 mM for N-(3,4-dichlorophenyl)-2-methyl-2H-indazole-5-carboxamide (isoform MAO-B, at pH 7.4, temperature not specified in the publication); Rattus norvegicus [Tzvetkov 2017]
- 0.000023 mM for 3-bromo-1-methoxy-6-methyl-2-(4-methylphenyl)-2,3-dihydropyrrolo[3,4-f]indole-5,7(1H,6H)-dione (pH 7.4, 37°C); Homo sapiens [Chirkova 2018]
- 0.000024 mM for (3E)-7-methyl-3-[2-(methylamino)-2-oxoethylidene]-2,3-dihydro-1-benzofuran-6-yl benzenesulfonate (isoform MAO-A, pH and temperature not specified in the publication); Rattus norvegicus [Pisani 2013]
- 0.000024 mM for 2-(7-[(3-chlorobenzyl)oxy]-2-oxo-2H-chromen-4-yl)-N-methylacetamide (pH 7.4, temperature not specified in the publication, MAO-B); Rattus norvegicus [Pisani 2009]
- 0.000026 mM for 4-[2-[(2E)-2-(2-methylcyclohexylidene)hydrazinyl]-1,3-thiazol-4-yl]benzonitrile (MAO B, pH not specified in the publication, temperature not specified in the publication); Homo sapiens [Chimenti 2010a]
- 0.0000266 mM for 1-(4-(3-methoxyphenyl)thiazol-2-yl)-2-(2-methylcyclopentylidene)hydrazine (MAO B, pH 7.4, 37°C); Homo sapiens [Chimenti 2010b]
- 0.000027 mM for 2-(2-cycloheptylidenehydrazinyl)-4-phenyl-1,3-thiazole (MAO B, pH not specified in the publication, temperature not specified in the publication); Homo sapiens [Chimenti 2010a]
- 0.000028 mM for 2-[1-acetyl-5-(3-methylphenyl)-4,5-dihydro-1H-pyrazol-3-yl]benzene-1,3-diol (IC50: 0.000028 mM, MAO-A); Bos taurus [Chimenti 2006b]
- 0.000029 mM for (3E)-3-[2-(methylamino)-2-oxoethylidene]-2,3-dihydro-1-benzofuran-6-yl 4-acetylbenzenesulfonate (isoform MAO-A, pH and temperature not specified in the publication); Rattus norvegicus [Pisani 2013]
- 0.0000295 mM for 1-(4-(3-methoxyphenyl)thiazol-2-yl)-2-cycloheptylidene-hydrazine (MAO B, pH 7.4, 37°C); Homo sapiens [Chimenti 2010b]
- 0.00003 mM for 2-(7-[(3-chlorobenzyl)oxy]-2-oxo-2H-chromen-4-yl)acetamide (pH 7.4, temperature not specified in the publication, MAO-B); Rattus norvegicus [Pisani 2009]
- 0.0000301 mM for (E)-6-styrylisatin; Homo sapiens [Van der Walt 2009]
- 0.000031 mM for (2E)-3-(4-chlorophenyl)-1-(4-hydroxyphenyl)prop-2-en-1-one (pH 7.4, 37°C, MAO-B); Homo sapiens [Chimenti 2009b]
- 0.0000318 mM for 1-(4-(3-methoxyphenyl)thiazol-2-yl)-2-cyclohexylidenehydrazine (MAO B, pH 7.4, 37°C); Homo sapiens [Chimenti 2010b]
- 0.000032 mM for 2-[(2E)-2-(2-methylcyclohexylidene)hydrazinyl]-4-(4-nitrophenyl)-1,3-thiazole (MAO B, pH not specified in the publication, temperature not specified in the publication); Homo sapiens [Chimenti 2010a]
- 0.000032 mM for benzhydrylidene-prop-2-ynyl-amine (MAO B, pH not specified in the publication, temperature not specified in the publication); Homo sapiens [Jia 2010]
- 0.000034 mM for (3E)-3-[2-(methylamino)-2-oxoethylidene]-2,3-dihydro-1-benzofuran-6-yl benzenesulfonate (isoform MAO-A, pH and temperature not specified in the publication); Rattus norvegicus [Pisani 2013]
- 0.0000355 mM for 1-(4-(3-methoxyphenyl)thiazol-2-yl)-2-(4-methylcyclohexylidene)hydrazine (MAO B, pH 7.4, 37°C); Homo sapiens [Chimenti 2010b]
- 0.000036 mM for (2E)-2-[6-[(3-chlorobenzyl)oxy]-1-benzofuran-3(2H)-ylidene]-N-methylacetamide (isoform MAO-B, pH and temperature not specified in the publication); Rattus norvegicus [Pisani 2013]
- 0.000037 mM for (3E)-3-[2-(methylamino)-2-oxoethylidene]-2,3-dihydro-1-benzofuran-6-yl 4-nitrobenzenesulfonate (isoform MAO-A, pH and temperature not specified in the publication); Rattus norvegicus [Pisani 2013]
- 0.000038 mM for 4-[1-acetyl-5-(3-methylphenyl)-4,5-dihydro-1H-pyrazol-3-yl]benzene-1,3-diol (IC50: 0.000038 mM, MAO-B); Bos taurus [Chimenti 2006b]
- 0.000038 mM for N-benzyl-N-methylprop-2-yn-1-amine (MAO B, pH not specified in the publication, temperature not specified in the publication); Homo sapiens [Jia 2010]
- 0.0000384 mM for N-(3,4-difluorophenyl)-2-methyl-2H-indazole-5-carboxamide (isoform MAO-B, at pH 7.4, temperature not specified in the publication); Homo sapiens [Tzvetkov 2017]
- 0.00004 mM for 2-(2-cyclopentylidenehydrazinyl)-4-(4-fluorophenyl)-1,3-thiazole (MAO B, pH not specified in the publication, temperature not specified in the publication); Homo sapiens [Chimenti 2010a]
- 0.00004 mM for 2-(7-[(3-chlorobenzyl)oxy]-2-oxo-2H-chromen-4-yl)-N,N-dimethylacetamide (pH 7.4, temperature not specified in the publication, MAO-B); Rattus norvegicus [Pisani 2009]
- 0.00004 mM for 2-[7-(benzyloxy)-2-oxo-2H-chromen-4-yl]acetohydrazide (pH 7.4, temperature not specified in the publication, MAO-B); Rattus norvegicus [Pisani 2009]
- 0.00004 mM for 3-bromo-1-methoxy-2-(4-methoxyphenyl)-2,3-dihydropyrrolo[3,4-f]indole-5,7(1H,6H)-dione (pH 7.4, 37°C); Homo sapiens [Chirkova 2018]
- 0.000041 mM for (3E)-3-[2-(methylamino)-2-oxoethylidene]-2,3-dihydro-1-benzofuran-6-yl 3-chlorobenzenesulfonate (isoform MAO-A, pH and temperature not specified in the publication); Rattus norvegicus [Pisani 2013]
- 0.000041 mM for (3E)-3-[2-(methylamino)-2-oxoethylidene]-2,3-dihydro-1-benzofuran-6-yl 3-fluorobenzenesulfonate (isoform MAO-A, pH and temperature not specified in the publication); Rattus norvegicus [Pisani 2013]
- 0.0000417 mM for (E)-5-styrylisatin; Homo sapiens [Van der Walt 2009]
- 0.000043 mM for 4-(4-fluorophenyl)-2-[2-(4-methylcyclohexylidene)hydrazinyl]-1,3-thiazole (MAO B, pH not specified in the publication, temperature not specified in the publication); Homo sapiens [Chimenti 2010a]
- 0.000045 mM for (3E)-3-[2-(methylamino)-2-oxoethylidene]-2,3-dihydro-1-benzofuran-6-yl 4-cyanobenzenesulfonate (isoform MAO-A, pH and temperature not specified in the publication); Rattus norvegicus [Pisani 2013]
- 0.000045 mM for 5-chloro-6-hydroxy-N-(2-morpholinoethyl)nicotinamide (pH 7.4, 37°C, MAO-A); Rattus norvegicus [Shi 2010]
- 0.000046 mM for 4-[2-(2-cycloheptylidenehydrazinyl)-1,3-thiazol-4-yl]benzonitrile (MAO B, pH not specified in the publication, temperature not specified in the publication); Homo sapiens [Chimenti 2010a]
- 0.000048 mM for 3,5-dimethyl-(1H-pyrrol-2-ylmethylene)-prop-2-ynyl-amine (MAO A, pH not specified in the publication, temperature not specified in the publication); Homo sapiens [Jia 2010]
- 0.000048 mM for 5-(4-[2-(5-ethylpyridin-2-yl)ethoxy]benzyl)-1,3-thiazolidine-2,4-dione (MAO-B, pH not specified in the publication, temperature not specified in the publication); Homo sapiens [Geldenhuys 2010]
- 0.000048 mM for safinamide (pH 7.4, 37°C); Homo sapiens [Chirkova 2018]
- 0.000049 mM for 1-methoxy-2-(4-methoxyphenyl)-5,7-dioxo-1,2,3,5,6,7-hexahydropyrrolo[3,4-f]indole-3-carbaldehyde (pH 7.4, 37°C); Homo sapiens [Chirkova 2018]
- 0.00005 mM for 2-(7-[(3-fluorobenzyl)oxy]-2-oxo-2H-chromen-4-yl)acetamide (pH 7.4, temperature not specified in the publication, MAO-B); Rattus norvegicus [Pisani 2009]
- 0.00005 mM for 4-(1-acetyl-4,5-dihydro-1H-pyrazol-3-yl)phenol (IC50: 0.00005 mM, MAO-A); Bos taurus [Chimenti 2006b]
- 0.000051 mM for 3,4-dimethoxy-(benzylidene)-prop-2-ynylamine (MAO B, pH not specified in the publication, temperature not specified in the publication); Homo sapiens [Jia 2010]
- 0.000053 mM for 4-[2-(2-cyclohexylidenehydrazinyl)-1,3-thiazol-4-yl]benzonitrile (MAO B, pH not specified in the publication, temperature not specified in the publication); Homo sapiens [Chimenti 2010a]
- 0.000054 mM for (2E)-3-(4-chlorophenyl)-1-(4-methoxyphenyl)prop-2-en-1-one (pH 7.4, 37°C, MAO-B); Homo sapiens [Chimenti 2009b]
- 0.00006 mM for 2-[1-acetyl-5-(3-methylphenyl)-4,5-dihydro-1H-pyrazol-3-yl]benzene-1,3-diol (IC50: 0.00006 mM, MAO-B); Bos taurus [Chimenti 2006b]
- 0.00006 mM for 3,4-dichloro-N-(2-methyl-1H-indol-5-yl)benzamide (pH 7.4, 37°C, MAO-B); Homo sapiens [Prins 2010]
- 0.000061 mM for 4-[2-[2-(4-methylcyclohexylidene)hydrazinyl]-1,3-thiazol-4-yl]benzonitrile (MAO B, pH not specified in the publication, temperature not specified in the publication); Homo sapiens [Chimenti 2010a]
- 0.000068 mM for 8-[(3-bromobenzyl)oxy]-1,3,7-trimethyl-3,7-dihydro-1H-purine-2,6-dione (pH not specified in the publication, temperature not specified in the publication, MAO-A); Homo sapiens [Strydom 2010]
- 0.000071 mM for (2E)-3-(4-chlorophenyl)-1-(4-fluoro-2-hydroxyphenyl)prop-2-en-1-one (pH 7.4, 37°C, MAO-B); Homo sapiens [Chimenti 2009b]
- 0.000072 mM for 2-(1-phenyl-4,5-dihydro-1H-pyrazol-3-yl)phenol (IC50: 0.000072 mM, MAO-A); Bos taurus [Chimenti 2006b]
- 0.0000727 mM for 1-(4-(3-methoxyphenyl)thiazol-2-yl)-2-(3-methylcyclohexylidene)hydrazine (MAO B, pH 7.4, 37°C); Homo sapiens [Chimenti 2010b]
- 0.000073 mM for 4-(1-phenyl-4,5-dihydro-1H-pyrazol-3-yl)phenol (IC50: 0.000073 mM, MAO-A); Bos taurus [Chimenti 2006b]
- 0.00008 mM for 3-(3-nitrophenyl)-9H-indeno[1,2-e][1,2,4]triazin-9-one (pH 7.4, 37°C); Rattus norvegicus [Carotti 2007]
- 0.000082 mM for (5Z)-3-(2-aminoethyl)-5-(4-ethoxybenzylidene)-1,3-thiazolidine-2,4-dione (MAO-B, pH not specified in the publication, temperature not specified in the publication); Homo sapiens [Geldenhuys 2010]
- 0.000084 mM for 5,6-dichloro-N-(2-morpholinoethyl)nicotinamide (pH 7.4, 37°C, MAO-A); Rattus norvegicus [Shi 2010]
- 0.000086 mM for 2-(2-cyclohexylidenehydrazinyl)-4-(4-nitrophenyl)-1,3-thiazole (MAO B, pH not specified in the publication, temperature not specified in the publication); Homo sapiens [Chimenti 2010a]
- 0.000086 mM for 3-(4-nitrophenyl)-1-phenyl-4,5-dihydro-1H-pyrazole (IC50: 0.000086 mM, MAO-A); Bos taurus [Chimenti 2006b]
- 0.00009 mM for 2-[7-(3-chlorobenzyloxy)-2-oxo-2H-chromen-4-yl]acetohydrazide (pH 7.4, temperature not specified in the publication, MAO-B); Rattus norvegicus [Pisani 2009]
- 0.000091 mM for 4-(2,4-difluorophenyl)-2-[2-(4-methylcyclohexylidene)hydrazinyl]-1,3-thiazole (MAO B, pH not specified in the publication, temperature not specified in the publication); Homo sapiens [Chimenti 2010a]
- 0.000091 mM for lazabemide (pH 7.4, 37°C); Homo sapiens [Chirkova 2018]
- 0.000091 mM for lazabemide (pH and temperature not specified in the publication); Homo sapiens [Qhobosheane 2019]
- 0.000092 mM for 3-bromo-1-hydroxy-2-(4-methoxyphenyl)-2,3-dihydropyrrolo[3,4-f]indole-5,7(1H,6H)-dione (pH 7.4, 37°C); Homo sapiens [Chirkova 2018]
- 0.000094 mM for 2-(2-cyclopentylidenehydrazinyl)-4-(4-nitrophenyl)-1,3-thiazole (MAO B, pH not specified in the publication, temperature not specified in the publication); Homo sapiens [Chimenti 2010a]
- 0.0001 mM for (E)-1-(4-phenoxyphenyl)-N-(prop-2-yn-1-yl)methanimine (MAO A, pH not specified in the publication, temperature not specified in the publication); Homo sapiens [Jia 2010]
- 0.0001 mM for 1-acetyl-3-(3,4-dimethoxyphenyl)-4,5-dihydro-1H-pyrazole (IC50: 0.0001 mM, MAO-A); Bos taurus [Chimenti 2006b]
- 0.0001 mM for 1-acetyl-3-(4-methylphenyl)-4,5-dihydro-1H-pyrazole (IC50: 0.0001 mM, MAO-A); Bos taurus [Chimenti 2006b]
- 0.0001 mM for 1-acetyl-3-phenyl-4,5-dihydro-1H-pyrazole (IC50: 0.0001 mM, MAO-A); Bos taurus [Chimenti 2006b]
- 0.0001 mM for 1-acetyl-5-(2-methylphenyl)-3-phenyl-4,5-dihydro-1H-pyrazole (IC50: 0.0001 mM, MAO-A); Bos taurus [Chimenti 2006b]
- 0.0001 mM for 2-(1-acetyl-4,5-dihydro-1H-pyrazol-3-yl)phenol (IC50: 0.0001 mM, MAO-A); Bos taurus [Chimenti 2006b]
- 0.0001 mM for 2-[1-acetyl-5-(2-methylphenyl)-4,5-dihydro-1H-pyrazol-3-yl]benzene-1,3-diol (IC50: 0.0001 mM, MAO-B); Bos taurus [Chimenti 2006b]
- 0.0001 mM for 2-[1-acetyl-5-(3,4-dimethoxyphenyl)-4,5-dihydro-1H-pyrazol-3-yl]phenol (IC50: 0.0001 mM, MAO-A); Bos taurus [Chimenti 2006b]
- 0.0001 mM for 2-[1-acetyl-5-(4-methoxyphenyl)-4,5-dihydro-1H-pyrazol-3-yl]benzene-1,3-diol (IC50: 0.0001 mM, MAO-A); Bos taurus [Chimenti 2006b]
- 0.0001 mM for 4-(1-acetyl-4,5-dihydro-1H-pyrazol-3-yl)benzene-1,2,3-triol (IC50: 0.0001 mM, MAO-A); Bos taurus [Chimenti 2006b]
- 0.0001 mM for 4-(1-acetyl-4,5-dihydro-1H-pyrazol-3-yl)benzene-1,3-diol (IC50: 0.0001 mM, MAO-A); Bos taurus [Chimenti 2006b]
- 0.0001 mM for 4-(1-acetyl-5-phenyl-4,5-dihydro-1H-pyrazol-3-yl)benzene-1,3-diol (IC50: 0.0001 mM, MAO-A); Bos taurus [Chimenti 2006b]
- 0.0001 mM for 4-[(ethylamino)methyl]-7-[(3-fluorobenzyl)oxy]-2H-chromen-2-one methanesulfonate (pH 7.4, temperature not specified in the publication, MAO-B); Rattus norvegicus [Pisani 2009]
- 0.0001 mM for 4-[1-acetyl-5-(2,4-dimethoxyphenyl)-4,5-dihydro-1H-pyrazol-3-yl]benzene-1,3-diol (IC50: 0.0001 mM, MAO-A); Bos taurus [Chimenti 2006b]
- 0.0001 mM for 4-[1-acetyl-5-(4-chlorophenyl)-4,5-dihydro-1H-pyrazol-3-yl]phenol (IC50: 0.0001 mM, MAO-A); Bos taurus [Chimenti 2006b]
- 0.0001 mM for 4-[1-acetyl-5-(4-methylphenyl)-4,5-dihydro-1H-pyrazol-3-yl]phenol (IC50: 0.0001mM, MAO-A); Bos taurus [Chimenti 2006b]
- 0.0001 mM for 5,6-dichloro-N-(3-morpholinopropyl)nicotinamide (pH 7.4, 37°C, MAO-A); Rattus norvegicus [Shi 2010]
- 0.000107 mM for 8-[(3-chlorobenzyl)oxy]-1,3,7-trimethyl-3,7-dihydro-1H-purine-2,6-dione (pH not specified in the publication, temperature not specified in the publication, MAO-A); Homo sapiens [Strydom 2010]
- 0.00011 mM for 3-(4-methoxyphenyl)-1-phenyl-4,5-dihydro-1H-pyrazole (IC50: 0.00011 mM, MAO-A); Bos taurus [Chimenti 2006b]
- 0.00011 mM for benzhydrylidene-prop-2-ynyl-amine (MAO A, pH not specified in the publication, temperature not specified in the publication); Homo sapiens [Jia 2010]
- 0.000111 mM for 4-[2-(methylamino)-2-oxoethyl]-2-oxo-2H-chromen-7-yl 3-chlorobenzenesulfonate (isoform MAO-A, pH and temperature not specified in the publication); Rattus norvegicus [Pisani 2013]
- 0.000112 mM for 1,3,7-trimethyl-8-([3-(trifluoromethyl)benzyl]oxy)-3,7-dihydro-1H-purine-2,6-dione (pH not specified in the publication, temperature not specified in the publication, MAO-B); Papio anubis [Strydom 2010]
- 0.000113 mM for 8-[(3-bromobenzyl)oxy]-1,3,7-trimethyl-3,7-dihydro-1H-purine-2,6-dione (pH not specified in the publication, temperature not specified in the publication, MAO-B); Papio anubis [Strydom 2010]
- 0.000116 mM for 1-(4-(3-methoxyphenyl)thiazol-2-yl)-2-(1-(pyridin-4-yl)-ethylidene)hydrazine (MAO B, pH 7.4, 37°C); Homo sapiens [Chimenti 2010b]
- 0.000116 mM for 2-(2-cyclohexylidenehydrazinyl)-4-phenyl-1,3-thiazole (MAO B, pH not specified in the publication, temperature not specified in the publication); Homo sapiens [Chimenti 2010a]
- 0.000117 mM for N-phenyl-1H-indazole-5-carboxamide (isoform MAO-B, at pH 7.4, temperature not specified in the publication); Homo sapiens [Tzvetkov 2017]
- 0.00012 mM for (4Z)-1-benzyl-4-[(2E)-[(2-bromophenyl)methylidene]hydrazinylidene]-3,4-dihydro-2lambda6,1-benzothiazine-2,2(1H)-dione (pH and temperature not specified in the publication); Homo sapiens [Ahmad 2018]
- 0.00012 mM for 8-[(3-chlorobenzyl)oxy]-1,3,7-trimethyl-3,7-dihydro-1H-purine-2,6-dione (pH not specified in the publication, temperature not specified in the publication, MAO-B); Papio anubis [Strydom 2010]
- 0.00013 mM for (4Z)-4-[(2E)-[1-(2-aminophenyl)ethylidene]hydrazinylidene]-1-benzyl-3,4-dihydro-2lambda6,1-benzothiazine-2,2(1H)-dione (pH and temperature not specified in the publication); Homo sapiens [Ahmad 2018]
- 0.000134 mM for 2-(2-cyclopentylidenehydrazinyl)-4-(4-methylphenyl)-1,3-thiazole (MAO B, pH not specified in the publication, temperature not specified in the publication); Homo sapiens [Chimenti 2010a]
- 0.00014 mM for (4Z)-1-benzyl-4-[(2E)-[(2-hydroxy-3-methoxyphenyl)methylidene]hydrazinylidene]-3,4-dihydro-2lambda6,1-benzothiazine-2,2(1H)-dione (pH and temperature not specified in the publication); Homo sapiens [Ahmad 2018]
- 0.00014 mM for (4Z)-1-benzyl-4-[(2E)-[1-(2,4-dichlorophenyl)ethylidene]hydrazinylidene]-3,4-dihydro-2lambda6,1-benzothiazine-2,2(1H)-dione (pH and temperature not specified in the publication); Homo sapiens [Ahmad 2018]
- 0.00014 mM for 2-[(E)-(prop-2-yn-1-ylimino)methyl]benzene-1,4-diol (MAO A, pH not specified in the publication, temperature not specified in the publication); Homo sapiens [Jia 2010]
- 0.000143 mM for 2-[(2E)-2-(2-methylcyclohexylidene)hydrazinyl]-4-(4-methylphenyl)-1,3-thiazole (MAO B, pH not specified in the publication, temperature not specified in the publication); Homo sapiens [Chimenti 2010a]
- 0.00015 mM for (4Z)-1-benzyl-4-[(2E)-[(4-bromophenyl)methylidene]hydrazinylidene]-3,4-dihydro-2lambda6,1-benzothiazine-2,2(1H)-dione (pH and temperature not specified in the publication); Homo sapiens [Ahmad 2018]
- 0.000152 mM for 1,3,7-trimethyl-8-([3-(trifluoromethyl)benzyl]oxy)-3,7-dihydro-1H-purine-2,6-dione (pH not specified in the publication, temperature not specified in the publication, MAO-A); Homo sapiens [Strydom 2010]
- 0.00016 mM for (2E)-3-(4-chlorophenyl)-1-(2-hydroxyphenyl)prop-2-en-1-one (pH 7.4, 37°C, MAO-B); Homo sapiens [Chimenti 2009b]
- 0.00016 mM for (E)-N-(prop-2-yn-1-yl)-1-[4-(pyridin-2-yl)phenyl]methanimine (MAO A, pH not specified in the publication, temperature not specified in the publication); Homo sapiens [Jia 2010]
- 0.000164 mM for 2-(2-cyclopentylidenehydrazinyl)-4-(4-methoxyphenyl)-1,3-thiazole (MAO B, pH not specified in the publication, temperature not specified in the publication); Homo sapiens [Chimenti 2010a]
- 0.000175 mM for 1-methoxy-5,7-dioxo-2-(thiophen-2-yl)-1,2,3,5,6,7-hexahydropyrrolo[3,4-f]indole-3-carbaldehyde (pH 7.4, 37°C); Homo sapiens [Chirkova 2018]
- 0.0001752 mM for 2-(2-cyclohexylidenehydrazinyl)-4-(4-fluorophenyl)-1,3-thiazole (MAO A, pH not specified in the publication, temperature not specified in the publication); Homo sapiens [Chimenti 2010a]
- 0.000178 mM for 3-bromo-1-methoxy-6-methyl-2-(4-methylphenyl)-2,3-dihydropyrrolo[3,4-f]indole-5,7(1H,6H)-dione (pH 7.4, 37°C); Homo sapiens [Chirkova 2018]
- 0.00018 mM for (4Z)-1-benzyl-4-[(2E)-[(4-chlorophenyl)methylidene]hydrazinylidene]-3,4-dihydro-2lambda6,1-benzothiazine-2,2(1H)-dione (pH and temperature not specified in the publication); Homo sapiens [Ahmad 2018]
- 0.00018 mM for (E)-1-phenyl-N-(prop-2-yn-1-yl)methanimine (MAO A, pH not specified in the publication, temperature not specified in the publication); Homo sapiens [Jia 2010]
- 0.00018 mM for 5-fluoro-alpha-methyltryptamine (a drug causing head-twitch response, IC50: 0.00018 mM); Mus musculus [Nakagawasai 2004]
- 0.00018 mM for 5-fluorotryptamine (a drug causing head-twitch response, IC50: 0.00018 mM); Mus musculus [Nakagawasai 2004]
- 0.00018 mM for 6-chloro-N-(2-morpholinoethyl)nicotinamide (pH 7.4, 37°C, MAO-A); Rattus norvegicus [Shi 2010]
- 0.00018 mM for 6-fluoro-alpha-methyltryptamine (a drug causing head-twitch response, IC50: 0.00018 mM); Mus musculus [Nakagawasai 2004]
- 0.00018 mM for 6-fluorotryptamine (a drug causing head-twitch response, IC50: 0.00018 mM); Mus musculus [Nakagawasai 2004]
- 0.000184 mM for 1-methoxy-2-(4-methylphenyl)-5,7-dioxo-1,2,3,5,6,7-hexahydropyrrolo[3,4-f]indole-3-carbaldehyde (pH 7.4, 37°C); Homo sapiens [Chirkova 2018]
- 0.000188 mM for Pargyline (isoform MAO-B, at pH 8.0 and 37°C); Homo sapiens [Sun 2013]
- 0.00019 mM for (4Z)-1-benzyl-4-[(2E)-[(4-bromophenyl)methylidene]hydrazinylidene]-3,4-dihydro-2lambda6,1-benzothiazine-2,2(1H)-dione (pH and temperature not specified in the publication); Homo sapiens [Ahmad 2018]
- 0.00019 mM for (E)-1-(2,3-dimethylphenyl)-N-(prop-2-yn-1-yl)methanimine (MAO B, pH not specified in the publication, temperature not specified in the publication); Homo sapiens [Jia 2010]
- 0.00019 mM for (E)-1-(4-methoxy-2,3-dimethylphenyl)-N-(prop-2-yn-1-yl)methanimine (MAO A, pH not specified in the publication, temperature not specified in the publication); Homo sapiens [Jia 2010]
- 0.000193 mM for (2E)-3-chloro-3-(4-methylphenyl)-2-(6-nitro-1,3-dioxo-2,3-dihydro-1H-isoindol-5-yl)prop-2-enal (pH 7.4, 37°C); Homo sapiens [Chirkova 2018]
- 0.000195 mM for (5Z)-3-(2-aminoethyl)-5-[4-(dimethylamino)benzylidene]-1,3-thiazolidine-2,4-dione (MAO-B, pH not specified in the publication, temperature not specified in the publication); Homo sapiens [Geldenhuys 2010]
- 0.0002 mM for (7-benzyloxy-2-oxo-2H-chromen-4-yl)acetonitrile (pH 7.4, temperature not specified in the publication, MAO-A); Rattus norvegicus [Pisani 2009]
- 0.0002 mM for 1-acetyl-3-(2,5-dimethoxyphenyl)-4,5-dihydro-1H-pyrazole (IC50: 0.0002 mM, MAO-A); Bos taurus [Chimenti 2006b]
- 0.0002 mM for 1-acetyl-3-(4-methoxyphenyl)-4,5-dihydro-1H-pyrazole (IC50: 0.0002 mM, MAO-A); Bos taurus [Chimenti 2006b]
- 0.0002 mM for 2-[7-(benzyloxy)-2-oxo-2H-chromen-4-yl]acetamide (pH 7.4, temperature not specified in the publication, MAO-B); Rattus norvegicus [Pisani 2009]
- 0.000202 mM for N-(cycloheptylidenemethyl)-4-(3-methoxyphenyl)-1,3-thiazol-2-amine (MAO B, pH not specified in the publication, temperature not specified in the publication); Homo sapiens [Chimenti 2010a]
- 0.000204 mM for 4-(4-fluorophenyl)-2-[(2E)-2-(2-methylcyclohexylidene)hydrazinyl]-1,3-thiazole (MAO B, pH not specified in the publication, temperature not specified in the publication); Homo sapiens [Chimenti 2010a]
- 0.000211 mM for 4-(4-chlorophenyl)-2-(2-cyclohexylidenehydrazinyl)-1,3-thiazole (MAO B, pH not specified in the publication, temperature not specified in the publication); Homo sapiens [Chimenti 2010a]
- 0.00022 mM for (4Z)-1-benzyl-4-[(2E)-[(4-chlorophenyl)methylidene]hydrazinylidene]-3,4-dihydro-2lambda6,1-benzothiazine-2,2(1H)-dione (pH and temperature not specified in the publication); Homo sapiens [Ahmad 2018]
- 0.000221 mM for 4-[2-(2-cyclopentylidenehydrazinyl)-1,3-thiazol-4-yl]benzonitrile (MAO B, pH not specified in the publication, temperature not specified in the publication); Homo sapiens [Chimenti 2010a]
- 0.000221 mM for N-(3,4-difluorophenyl)-2-methyl-2H-indazole-5-carboxamide (isoform MAO-B, at pH 7.4, temperature not specified in the publication); Rattus norvegicus [Tzvetkov 2017]
- 0.000225 mM for 5-(4-(2-[methyl(pyridin-2-yl)amino]ethoxy)benzyl)-1,3-thiazolidine-2,4-dione (MAO-B, pH not specified in the publication, temperature not specified in the publication); Homo sapiens [Geldenhuys 2010]
- 0.00023 mM for (7-benzyloxy-2-oxo-2H-chromen-4-yl)acetonitrile (pH 7.4, temperature not specified in the publication, MAO-B); Rattus norvegicus [Pisani 2009]
- 0.00023 mM for 1-acetyl-3-(2,4-dimethoxyphenyl)-4,5-dihydro-1H-pyrazole (IC50: 0.00023 mM, MAO-A); Bos taurus [Chimenti 2006b]
- 0.000231 mM for 1-(4-(3-methoxyphenyl)thiazol-2-yl)-2-(3-methylcyclopentylidene)hydrazine (MAO B, pH 7.4, 37°C); Homo sapiens [Chimenti 2010b]
- 0.00024 mM for 1-acetyl-3-(3-methoxyphenyl)-4,5-dihydro-1H-pyrazole (IC50: 0.00024 mM, MAO-A); Bos taurus [Chimenti 2006b]
- 0.00025 mM for (4Z)-1-benzyl-4-[(2E)-benzylidenehydrazinylidene]-3,4-dihydro-2lambda6,1-benzothiazine-2,2(1H)-dione (pH and temperature not specified in the publication); Homo sapiens [Ahmad 2018]
- 0.00025 mM for 4-(2-aminoethyl)-7-[(3-chlorobenzyl)oxy]-2H-chromen-2-one (pH 7.4, temperature not specified in the publication, MAO-B); Rattus norvegicus [Pisani 2009]
- 0.000259 mM for 2-[2-(4-methylcyclohexylidene)hydrazinyl]-4-phenyl-1,3-thiazole (MAO B, pH not specified in the publication, temperature not specified in the publication); Homo sapiens [Chimenti 2010a]
- 0.00026 mM for 3-[(E)-(prop-2-yn-1-ylimino)methyl]naphthalen-2-ol (MAO A, pH not specified in the publication, temperature not specified in the publication); Homo sapiens [Jia 2010]
- 0.000262 mM for 4-(4-chlorophenyl)-2-(2-cyclopentylidenehydrazinyl)-1,3-thiazole (MAO B, pH not specified in the publication, temperature not specified in the publication); Homo sapiens [Chimenti 2010a]
- 0.00027 mM for 3-(2-thienyl)-2-(N-allylthiocarbamoyl)-3,3a,4,5,6,7-hexahydro-2H-indazol (pH 7.6, 37°C, MAO-A); Rattus norvegicus [Goekhan-Kelekci 2009]
- 0.000284 mM for 2-(2-cyclopentylidenehydrazinyl)-4-(2,4-dichlorophenyl)-1,3-thiazole (MAO B, pH not specified in the publication, temperature not specified in the publication); Homo sapiens [Chimenti 2010a]
- 0.000284 mM for 2-[6-[(3-chlorobenzyl)oxy]-1-benzofuran-3-yl]-N-methylacetamide (isoform MAO-B, pH and temperature not specified in the publication); Rattus norvegicus [Pisani 2013]
- 0.00029 mM for 1-acetyl-3-(2-methoxyphenyl)-4,5-dihydro-1H-pyrazole (IC50: 0.00029 mM, MAO-A); Bos taurus [Chimenti 2006b]
- 0.000296 mM for 2-(2-cyclopentylidenehydrazinyl)-4-phenyl-1,3-thiazole (MAO B, pH not specified in the publication, temperature not specified in the publication); Homo sapiens [Chimenti 2010a]
- 0.000298 mM for 5-(4-[(1-methylcyclohexyl)methoxy]benzyl)-1,3-thiazolidine-2,4-dione (MAO-B, pH not specified in the publication, temperature not specified in the publication); Homo sapiens [Geldenhuys 2010]
- 0.0003 mM for 1-acetyl-3-(2-nitrophenyl)-4,5-dihydro-1H-pyrazole (IC50: 0.0003 mM, MAO-A); Bos taurus [Chimenti 2006b]
- 0.0003 mM for 7-[(3-chlorobenzyl)oxy]-4-[2-(methylamino)ethyl]-2H-chromen-2-one (pH 7.4, temperature not specified in the publication, MAO-B); Rattus norvegicus [Pisani 2009]
- 0.0003 mM for Clorgyline; Rattus norvegicus [Olsen 2008]
- 0.00031 mM for (4Z)-1-benzyl-4-[(2E)-[(4-hydroxy-3-methoxyphenyl)methylidene]hydrazinylidene]-3,4-dihydro-2lambda6,1-benzothiazine-2,2(1H)-dione (pH and temperature not specified in the publication); Homo sapiens [Ahmad 2018]
- 0.000314 mM for 6-[(E)-2-(3-chloro-phenyl)-vinyl]-1,3-dimethyl-1H-pteridine-2,4-dione (pH 7.4, 37°C); Papio sp. [Prins 2009]
- 0.00032 mM for 2-bromo-N-(2-morpholinoethyl)nicotinamide (pH 7.4, 37°C, MAO-B); Rattus norvegicus [Shi 2010]
- 0.000333 mM for 1-(4-(3-methoxyphenyl)thiazol-2-yl)-2-(1-(furan-2-yl)ethylidene)-hydrazine (MAO A, pH 7.4, 37°C); Homo sapiens [Chimenti 2010b]
- 0.000343 mM for 1-(4-(3-methoxyphenyl)thiazol-2-yl)-2-(furan-2-ylmethylene)-hydrazine (MAO A, pH 7.4, 37°C); Homo sapiens [Chimenti 2010b]
- 0.000344 mM for 2-(2-cyclopentylidenehydrazinyl)-4-(4-nitrophenyl)-1,3-thiazole (MAO A, pH not specified in the publication, temperature not specified in the publication); Homo sapiens [Chimenti 2010a]
- 0.000362 mM for 2-[2-(4-methylcyclohexylidene)hydrazinyl]-4-(4-nitrophenyl)-1,3-thiazole (MAO B, pH not specified in the publication, temperature not specified in the publication); Homo sapiens [Chimenti 2010a]
- 0.00038 mM for 6-chloro-N-(3-morpholinopropyl)nicotinamide (pH 7.4, 37°C, MAO-A); Rattus norvegicus [Shi 2010]
- 0.0004 mM for 1,3,7-trimethyl-8-[(3-methylbenzyl)oxy]-3,7-dihydro-1H-purine-2,6-dione (pH not specified in the publication, temperature not specified in the publication, MAO-B); Homo sapiens [Strydom 2010]
- 0.0004 mM for 2-[7-(benzyloxy)-2-oxo-2H-chromen-4-yl]-N,N-dimethylacetamide (pH 7.4, temperature not specified in the publication, MAO-B); Rattus norvegicus [Pisani 2009]
- 0.000409 mM for 3-[2-(methylamino)-2-oxoethyl]-1-benzofuran-6-yl 3-chlorobenzenesulfonate (isoform MAO-A, pH and temperature not specified in the publication); Rattus norvegicus [Pisani 2013]
- 0.000414 mM for 1-(4-(3-methoxyphenyl)thiazol-2-yl)-2-((1H-indol-3-yl)-methylene)-hydrazine (MAO A, pH 7.4, 37°C); Homo sapiens [Chimenti 2010b]
- 0.00042 mM for 3-(2-thienyl)-2-(N-ethylthiocarbamoyl)-3,3a,4,5,6,7-hexahydro-2H-indazol (pH 7.6, 37°C, MAO-A); Rattus norvegicus [Goekhan-Kelekci 2009]
- 0.00042 mM for Clorgyline (IC50: 0.00042 mM); Homo sapiens [Geha 2002]
- 0.00042 mM for N-(3,4-dichlorophenyl)-2-methyl-2H-indazole-5-carboxamide (isoform MAO-A, at pH 7.4, temperature not specified in the publication); Homo sapiens [Tzvetkov 2017]
- 0.000427 mM for 7-[(3-chlorobenzyl)oxy]-4-(chloromethyl)-2H-chromen-2-one (isoform MAO-A, pH and temperature not specified in the publication); Rattus norvegicus [Pisani 2013]
- 0.00043 mM for 6-hydroxy-N-(2-morpholinoethyl)nicotinamide (pH 7.4, 37°C, MAO-A); Rattus norvegicus [Shi 2010]
- 0.00044 mM for (4Z)-1-benzyl-4-[(2E)-[(4-methylphenyl)methylidene]hydrazinylidene]-3,4-dihydro-2lambda6,1-benzothiazine-2,2(1H)-dione (pH and temperature not specified in the publication); Homo sapiens [Ahmad 2018]
- 0.00044 mM for (E)-3-chlorocinnamic acid 2-oxo-2,3-dihydro-benzofuran-5-yl ester (pH 7.4, 37°C, MAO-B); Homo sapiens [Prins 2010]
- 0.000444 mM for (E)-5-(3-fluorostyryl)isatin; Homo sapiens [Van der Walt 2009]
- 0.000447 mM for 1-hydroxy-2-(4-methoxyphenyl)-2,3-dihydropyrrolo[3,4-f]indole-5,7(1H,6H)-dione (pH 7.4, 37°C); Homo sapiens [Chirkova 2018]
- 0.00045 mM for (2E)-3-[4-(benzyloxy)phenyl]-1-(4-methoxyphenyl)prop-2-en-1-one (pH 7.4, 37°C, MAO-B); Homo sapiens [Chimenti 2009b]
- 0.00045 mM for safinamide (pH and temperature not specified in the publication); Homo sapiens [Ramsay 2018]
- 0.000455 mM for 1-(4-(3-methoxyphenyl)thiazol-2-yl)-2-(1-(pyridin-3-yl)-ethylidene)hydrazine (MAO A, pH 7.4, 37°C); Homo sapiens [Chimenti 2010b]
- 0.000458 mM for 1-(4-(3-methoxyphenyl)thiazol-2-yl)-2-(thiophen-2-ylmethylene)hydrazine (MAO A, pH 7.4, 37°C); Homo sapiens [Chimenti 2010b]

References:
[Geha 2002] Geha, R.M.; Chen, K.; Wouters, J.; Ooms, F.; Shih, J.C. Analysis of conserved active site residues in monoamine oxidase A and B and their three-dimensional molecular modeling (2002), J. Biol. Chem., 277, 17209-17216.
[Nakagawasai 2004] Nakagawasai, O.; Arai, Y.; Satoh, S.e.; Satoh, N.; Neda, M.; Hozumi, M.; Oka, R.; Hiraga, H.; Tadano, T. Monoamine oxidase and head-twitch response in mice. Mechanisms of alpha-methylated substrate derivatives (2004), Neurotoxicology, 25, 223-232.
[Chimenti 2006b] Chimenti, F.; Bolasco, A.; Manna, F.; Secci, D.; Chimenti, P.; Granese, A.; Befani, O.; Turini, P.; Cirilli, R.; La Torre, F.; Alcaro, S.; Ortuso, F.; Langer, T. Synthesis, biological evaluation and 3D-QSAR of 1,3,5-trisubstituted-4,5-dihydro-(1H)-pyrazole derivatives as potent and highly selective monoamine oxidase A inhibitors (2006), Curr. Med. Chem., 13, 1411-1428.
[Olsen 2008] Olsen, H.T.; Stafford, G.I.; van Staden, J.; Christensen, S.B.; Jaeger, A.K. Isolation of the MAO-inhibitor naringenin from Mentha aquatica L (2008), J. Ethnopharmacol., 117, 500-502.
[Carotti 2007] Carotti, A.; Catto, M.; Leonetti, F.; Campagna, F.; Soto-Otero, R.; Mendez-Alvarez, E.; Thull, U.; Testa, B.; Altomare, C. Synthesis and monoamine oxidase inhibitory activity of new pyridazine-, pyrimidine- and 1,2,4-triazine-containing tricyclic derivatives (2007), J. Med. Chem., 50, 5364-5371.
[Van der Walt 2009] Van der Walt, E.M.; Milczek, E.M.; Malan, S.F.; Edmondson, D.E.; Castagnoli, N.; Bergh, J.J.; Petzer, J.P. Inhibition of monoamine oxidase by (E)-styrylisatin analogues (2009), Bioorg. Med. Chem. Lett., 19, 2509-2513.
[Prins 2009] Prins, L.H.; Petzer, J.P.; Malan, S.F. Synthesis and in vitro evaluation of pteridine analogues as monoamine oxidase B and nitric oxide synthase inhibitors (2009), Bioorg. Med. Chem., 17, 7523-7530.
[Jia 2010] Jia, Z.; Wei, S.; Zhu, Q. Monoamine oxidase inhibitors: benzylidene-prop-2-ynyl-amines analogues (2010), Biol. Pharm. Bull., 33, 725-728.
[Alcaro 2010] Alcaro, S.; Gaspar, A.; Ortuso, F.; Milhazes, N.; Orallo, F.; Uriarte, E.; Yanez, M.; Borges, F. Chromone-2- and -3-carboxylic acids inhibit differently monoamine oxidases A and B (2010), Bioorg. Med. Chem. Lett., 20, 2709-2712.
[Geldenhuys 2010] Geldenhuys, W.J.; Darvesh, A.S.; Funk, M.O.; Van der Schyf, C.J.; Carroll, R.T. Identification of novel monoamine oxidase B inhibitors by structure-based virtual screening (2010), Bioorg. Med. Chem. Lett., 20, 5295-5298.
[Goekhan-Kelekci 2009] Goekhan-Kelekci, N.; Simsek, O.O.; Ercan, A.; Yelekci, K.; Sahin, Z.S.; I?ik, S.; Ucar, G.; Bilgin, A.A. Synthesis and molecular modeling of some novel hexahydroindazole derivatives as potent monoamine oxidase inhibitors (2009), Bioorg. Med. Chem., 17, 6761-6772.
[Strydom 2010] Strydom, B.; Malan, S.F.; Castagnoli, N.; Bergh, J.J.; Petzer, J.P. Inhibition of monoamine oxidase by 8-benzyloxycaffeine analogues (2010), Bioorg. Med. Chem., 18, 1018-1028.
[Shi 2010] Shi, L.; Yang, Y.; Li, Z.L.; Zhu, Z.W.; Liu, C.H.; Zhu, H.L. Design of novel nicotinamides as potent and selective monoamine oxidase a inhibitors (2010), Bioorg. Med. Chem., 18, 1659-1664.
[Chimenti 2010a] Chimenti, F.; Secci, D.; Bolasco, A.; Chimenti, P.; Granese, A.; Carradori, S.; Maccioni, E.; Cardia, M.C.; Yanez, M.; Orallo, F.; Alcaro, S.; Ortuso, F.; Cirilli, R.; Ferretti, R.; Distinto, S.; Kirchmair, J.; Langer, T. Synthesis, semipreparative HPLC separation, biological evaluation, and 3D-QSAR of hydrazothiazole derivatives as human monoamine oxidase B inhibitors (2010), Bioorg. Med. Chem., 18, 5063-5070.
[Chimenti 2010b] Chimenti, F.; Bolasco, A.; Secci, D.; Chimenti, P.; Granese, A.; Carradori, S.; Yanez, M.; Orallo, F.; Ortuso, F.; Alcaro, S. Investigations on the 2-thiazolylhydrazyne scaffold: synthesis and molecular modeling of selective human monoamine oxidase inhibitors (2010), Bioorg. Med. Chem., 18, 5715-5723.
[Prins 2010] Prins, L.H.; Petzer, J.P.; Malan, S.F. Inhibition of monoamine oxidase by indole and benzofuran derivatives (2010), Eur. J. Med. Chem., 45, 4458-4466.
[Chimenti 2009b] Chimenti, F.; Fioravanti, R.; Bolasco, A.; Chimenti, P.; Secci, D.; Rossi, F.; Yanez, M.; Orallo, F.; Ortuso, F.; Alcaro, S. Chalcones: a valid scaffold for monoamine oxidases inhibitors (2009), J. Med. Chem., 52, 2818-2824.
[Pisani 2009] Pisani, L.; Muncipinto, G.; Miscioscia, T.F.; Nicolotti, O.; Leonetti, F.; Catto, M.; Caccia, C.; Salvati, P.; Soto-Otero, R.; Mendez-Alvarez, E.; Passeleu, C.; Carotti, A. Discovery of a novel class of potent coumarin monoamine oxidase B inhibitors: development and biopharmacological profiling of 7-[(3-chlorobenzyl)oxy]-4-[(methylamino)methyl]-2H-chromen-2-one methanesulfonate (NW-1772) as a highly potent, selective, revers (2009), J. Med. Chem., 52, 6685-6706.
[Pisani 2013] Pisani, L.; Barletta, M.; Soto-Otero, R.; Nicolotti, O.; Mendez-Alvarez, E.; Catto, M.; Introcaso, A.; Stefanachi, A.; Cellamare, S.; Altomare, C.; Carotti, A. Discovery, biological evaluation, and structure-activity and -selectivity relationships of 6'-substituted (E)-2-(benzofuran-3(2H)-ylidene)-N-methylacetamides, a novel class of potent and selective monoamine oxidase inhibitors (2013), J. Med. Chem., 56, 2651-2664.
[Sun 2013] Sun, Y.; Chen, J.; Chen, X.; Huang, L.; Li, X. Inhibition of cholinesterase and monoamine oxidase-B activity by tacrine-homoisoflavonoid hybrids (2013), Bioorg. Med. Chem., 21, 7406-7417 .
[Tzvetkov 2017] Tzvetkov, N.T.; Stammler, H.G.; Neumann, B.; Hristova, S.; Antonov, L.; Gastreich, M. Crystal structures, binding interactions, and ADME evaluation of brain penetrant N-substituted indazole-5-carboxamides as subnanomolar, selective monoamine oxidase B and dual MAO-A/B inhibitors (2017), Eur. J. Med. Chem., 127, 470-492 .
[Qazi 2021] Qazi, S.; Naz, A.; Hameed, A.; Osra, F.; Jalil, S.; Iqbal, J.; Shah, S.; Mirza, A. Semicarbazones, thiosemicarbazone, thiazole and oxazole analogues as monoamine oxidase inhibitors Synthesis, characterization, biological evaluation, molecular docking, and kinetic studies (2021), Bioorg. Chem., 115, 116165 .
[Ahmad 2018] Ahmad, S.; Zaib, S.; Jalil, S.; Shafiq, M.; Ahmad, M.; Sultan, S.; Iqbal, M.; Aslam, S.; Iqbal, J. Synthesis, characterization, monoamine oxidase inhibition, molecular docking and dynamic simulations of novel 2,1-benzothiazine-2,2-dioxide derivatives (2018), Bioorg. Chem., 80, 498-510 .
[Qhobosheane 2019] Qhobosheane, M.; Legoabe, L.; Petzer, A.; Petzer, J. The monoamine oxidase inhibition properties of C6-mono- and N3/C6-disubstituted derivatives of 4(3H)-quinazolinone (2019), Bioorg. Chem., 85, 60-65 .
[Chirkova 2018] Chirkova, Z.; Kabanova, M.; Filimonov, S.; Abramov, I.; Petzer, A.; Engelbrecht, I.; Petzer, J.; Yu Suponitsky, K.; Veselovsky, A. An investigation of the monoamine oxidase inhibition properties of pyrrolo[3,4-f]indole-5,7-dione and indole-5,6-dicarbonitrile derivatives (2018), Drug Dev. Res., 79, 81-93 .
[Ramsay 2018] Ramsay, R.; Albreht, A. Kinetics, mechanism, and inhibition of monoamine oxidase (2018), J. Neural Transm., 125, 1659-1683 .